Guanine nucleotide-binding protein subunit alpha-11 (gene GNA11, UniProt P29992, HMDBP02024, locus 19p13.3); also called G alpha-11, G-protein subunit alpha-11, Guanine nucleotide-binding protein G(y) subunit alpha

Organism: Homo sapiens
Type: enzyme
EC: 3.6.5.-
General function: Involved in signal transducer activity
Specific function: Guanine nucleotide-binding proteins (G proteins) are involved as modulators or transducers in various transmembrane signaling systems. Acts as an activator of phospholipase C
Domains: G-alpha (PF00503)

Associated metabolites
Guanosine triphosphate; Guanosine diphosphate; Guanosine monophosphate

Gene Ontology
Function: binding; gtp binding; guanyl ribonucleotide binding; guanyl nucleotide binding; nucleotide binding; purine nucleotide binding; molecular transducer activity; signal transducer activity
Process: cell surface receptor linked signaling pathway; metabolic process; biological regulation; protein amino acid adp-ribosylation; regulation of biological process; post-translational protein modification; g-protein coupled receptor protein signaling pathway; signaling pathway; signaling; protein modification process; macromolecule modification; regulation of cellular process; signal transduction; macromolecule metabolic process

References
PMID 15489334, PMID 15057824, PMID 7492305, PMID 1902575